Lipid IV(A) biosynthesis in Rickettsia africae (strain ESF-5)

Class: Glycolipid biosynthesis

Sub-pathway: lipid IV(A) from (3R)-3-hydroxytetradecanoyl-[acyl-carrier-protein] and UDP-N-acetyl-alpha-D-glucosamine
Step 1 of 6: Acyl-[acyl-carrier-protein]--UDP-N-acetylglucosamine O-acyltransferase, gene lpxA (RAF_ORF0008), UniProt C3PM36, EC 2.3.1.129
  a (3R)-hydroxyacyl-[ACP] + UDP-N-acetyl-alpha-D-glucosamine = a UDP-3-O-[(3R)-3-hydroxyacyl]-N-acetyl-alpha-D-glucosamine + holo-[ACP] [RHEA:67812]
  Location: Cytoplasm
  Evidence for the pathway: by sequence model
Step 2 of 6: UDP-3-O-acyl-N-acetylglucosamine deacetylase, gene lpxC (RAF_ORF0316), UniProt C3PMV2, EC 3.5.1.108
  a UDP-3-O-[(3R)-3-hydroxyacyl]-N-acetyl-alpha-D-glucosamine + H2O = a UDP-3-O-[(3R)-3-hydroxyacyl]-alpha-D-glucosamine + acetate [RHEA:67816]
  Cofactors: Zn(2+)
  Evidence for the pathway: by sequence model
Step 6 of 6: Tetraacyldisaccharide 4'-kinase, gene lpxK (RAF_ORF0998), UniProt C3PLI9, EC 2.7.1.130
  a lipid A disaccharide + ATP = a lipid IVA + ADP + H(+) [RHEA:67840]
  Function: Transfers the gamma-phosphate of ATP to the 4'-position of a tetraacyldisaccharide 1-phosphate intermediate (termed DS-1-P) to form tetraacyldisaccharide 1,4'-bis-phosphate (lipid IVA).
  Evidence for the pathway: by sequence model
